Organism: Mus musculus
Source: miRTarBase
Content: experimentally tested microRNA to target interactions; genes are those of the organism named

Weak evidence from HITS-CLIP聽, PMID 24038734 (1):
- Hmox1 (heme oxygenase 1)

microRNA: hsa-miR-6866-3p
